Organism: Homo sapiens

Regulation collected from pathway and interaction resources:
hsa-miR-181b-5p targets the mRNA of [this gene product] [ncRDeathDB; PMID 25299073]
hsa-miR-338 targets the mRNA of [this gene product] [miRTarBase; PMID 18684991]
hsa-miR-339 targets the mRNA of [this gene product] [miRTarBase; PMID 26391641]
Binding partners, no direction known: PCBP1 [HPRD, SPIKE; PMID 16713569]; SMARCC2 [HPRD, SPIKE; PMID 16169070, 16713569]

Intercellular roles and location: intracellular

Target: NOVA1
Identifier: P51513
Protein name: RNA-binding protein Nova-1